MNXR113428: phenol,NADH:oxygen oxidoreductase (2-hydroxylating)

Reaction: NADH + H(+) + phenol + O2 = catechol + NAD(+) + H2O
Mass and charge balanced.
Compounds:
- NADH (MNXM10; chebi:57945), C21H27N7O14P2, charge -2, SMILES NC(=O)C1=CN([C@@H]2O[C@H](COP(=O)([O-])OP(=O)([O-])OC[C@H]3O[C@@H](N4C=NC5=C4N=CN=C5N)[C@H](O)[C@@H]3O)[C@@H](O)[C@H]2O)C=CC1
- H(+) (MNXM1; mnx:PROTON), H, charge 1, SMILES [H+]
- phenol (MNXM320; chebi:15882), C6H6O, charge 0, SMILES OC1=CC=CC=C1
- O2 (MNXM735438; chebi:15379), O2, charge 0, SMILES O=O
- catechol (MNXM731896; chebi:18135), C6H6O2, charge 0, SMILES OC1=CC=CC=C1O
- NAD(+) (MNXM8; chebi:57540), C21H26N7O14P2, charge -1, SMILES NC(=O)C1=CC=C[N+]([C@@H]2O[C@H](COP(=O)([O-])OP(=O)([O-])OC[C@H]3O[C@@H](N4C=NC5=C4N=CN=C5N)[C@H](O)[C@@H]3O)[C@@H](O)[C@H]2O)=C1
- H2O (WATER; mnx:WATER), H2O, charge 0, SMILES [H]O[H]
EC numbers: 1.14.13.244 (phenol 2-monooxygenase (NADH)); 1.14.13.M20

The same reaction in each source database:
- KEGG R10043 (phenol,NADH:oxygen oxidoreductase (2-hydroxylating)): Phenol + Oxygen + NADH + H+ <=> Catechol + NAD+ + H2O
- MetaCyc RXN-17503: phenol + dioxygen + NADH + H+ => catechol + H2O + NAD+
- Rhea 57952: phenol + NADH + O2 + H(+) = catechol + NAD(+) + H2O
- ModelSEED rxn39979 (phenol hydroxylase): NADH + O2 + H+ + Phenol = H2O + NAD + Catechol
